ECHS1 (Homo sapiens): relations recorded in Recon X
Pathway Commons derived these pairs by rule from the database's reactions. Any PMIDs belong to those reactions, and may not test the pair.

ECHS1 catalyses a step that follows the step catalysed by ACAA1 [PMID 3597357, 4062874, 8824301, 10502673]; ACAA2 [PMID 1730577, 1912723, 3597357, 4062874, 7318031, 8824301 and 3 more]; ACAD10 [PMID 2565344, 3035565, 7558027, 7698750, 8276399, 8824301 and 4 more]; ACAD11 [PMID 2565344, 3035565, 7558027, 7698750, 8276399, 8824301 and 4 more]; ACAD8 [PMID 2565344, 3035565, 7558027, 7698750, 8276399, 8824301 and 8 more]; ACAD9 [PMID 2565344, 3035565, 7558027, 7698750, 8276399, 8824301 and 4 more]; ACADL [PMID 1047780, 1540149, 1730577, 1912723, 7318031, 7775433 and 13 more]; ACADM [PMID 1047780, 2565344, 3035565, 3597357, 7558027, 7698750 and 19 more]; ACADS [PMID 2565344, 3035565, 3597357, 7558027, 7698750, 8276399 and 9 more]; ACADSB [PMID 1047780, 1730577, 1912723, 1988037, 2112956, 2565344 and 21 more]; ACADVL [PMID 1730577, 20195903, 20490924]; ACAT1 [PMID 676035, 20195903, 20490924]; ACOT2 [PMID 9153233, 10092594, 10578051, 10817395, 10944470, 11013297 and 6 more]; ACOT7 [PMID 9153233, 10092594, 10578051, 10817395, 10944470, 11013297 and 6 more]; ACOX1 [PMID 1047780, 1121275, 1730577, 1912723, 7318031, 7649996 and 16 more]; ACSL1 [PMID 9784915, 10479480, 10675551, 11707336, 20195903, 20490924]; ACSL3 [PMID 9784915, 10479480, 10675551, 11707336, 20195903, 20490924]; ACSL4 [PMID 9784915, 10479480, 10675551, 11707336, 20195903, 20490924]; ACSL5 [PMID 9784915, 10479480, 10675551, 11707336, 20195903, 20490924]; ACSM1 [PMID 3297476, 11470804, 20195903, 20490924]; ADH1A [PMID 20195903, 20490924]; ADH1B [PMID 20195903, 20490924]; ADH1C [PMID 20195903, 20490924]; ADH4 [PMID 20195903, 20490924]; ADH5 [PMID 20195903, 20490924].
ECHS1 catalyses a step that follows the step catalysed by ADH6 [PMID 20195903, 20490924]; ADH7 [PMID 20195903, 20490924]; ALAS1 [PMID 2263504, 20195903, 20490924]; ALAS2 [PMID 2263504, 20195903, 20490924]; ALDH1B1 [PMID 1730577, 1912723, 7318031, 12654921, 20195903, 20490924]; ALDH2 [PMID 1730577, 1912723, 7318031, 12654921, 20195903, 20490924]; ALDH3A2 [PMID 1730577, 1912723, 7318031, 12654921, 20195903, 20490924]; ALDH7A1 [PMID 1730577, 1912723, 7318031, 12654921, 20195903, 20490924]; ALDH9A1 [PMID 1730577, 1912723, 7318031, 12654921, 20195903, 20490924]; AOX1 [PMID 4452359, 6137188, 7567999, 7834997, 8962082, 11750882]; BCKDHB [PMID 2699399, 9665099, 20195903, 20490924]; CMAS [PMID 4452359, 6137188, 7567999, 7834997, 8962082, 11750882]; COASY [PMID 12654921, 20195903, 20490924]; CPT2 [PMID 20195903, 20490924]; CRAT [PMID 3759988, 11257506, 20195903, 20490924]; CS [PMID 9933076, 16006620, 20195903, 20490924]; DBI [PMID 8001684, 9073515, 11859412, 16908521, 20511713]; DECR1 [PMID 11356170]; EBP [PMID 7946524, 10391219]; ECI1 [PMID 1121275, 7775433, 7923814, 9568246, 9920399, 10407780 and 4 more]; ECI2 [PMID 1121275, 7775433, 7923814, 9568246, 9920399, 10407780 and 4 more]; ENPP1 [PMID 1121274, 1679347, 3194209, 6378901, 8241273, 20195903 and 1 more]; ENTPD1 [PMID 3081514, 7558027, 7592562, 9073515, 11923312, 11994049 and 4 more]; ENTPD3 [PMID 3081514, 7558027, 7592562, 9073515, 11923312, 11994049 and 4 more]; ENTPD8 [PMID 3081514, 7558027, 7592562, 9073515, 11923312, 11994049 and 4 more].
ECHS1 catalyses a step that follows the step catalysed by ETFA [PMID 1730577, 1912723, 3170610, 7318031, 7601336, 20195903 and 1 more]; ETFB [PMID 1730577, 1912723, 3170610, 7318031, 7601336, 20195903 and 1 more]; FASN [PMID 4452359, 6137188, 7567999, 7834997, 8962082, 11750882 and 2 more]; GCAT [PMID 2263504, 10712613, 20195903, 20490924]; GCDH [PMID 7558027, 9073515, 11705404]; GGT1 [PMID 7567999]; GGT5 [PMID 7567999]; GLYAT [PMID 657530, 3707752, 10079066, 10903396, 11406611, 20195903 and 1 more]; GLYCTK [PMID 4452359, 4561013, 6137188, 7567999, 7834997, 8962082 and 2 more]; HADH [PMID 1730577, 1912723, 4452359, 6137188, 7318031, 7558027 and 27 more]; HADHB [PMID 1730577, 3597357, 4062874, 7558027, 7649996, 7775433 and 20 more]; HMGCS2 [PMID 7893153, 20195903, 20490924]; HSD17B10 [PMID 4452359, 6137188, 7558027, 7567999, 7649996, 7775433 and 23 more]; HSD17B4 [PMID 4452359, 6137188, 7567999, 7649996, 7775433, 7834997 and 18 more]; MCAT [PMID 12882974, 20195903, 20490924]; MCCC1 [PMID 7059658, 9073515, 20195903, 20490924]; MCCC2 [PMID 7059658, 9073515, 20195903, 20490924]; MECR [PMID 4452359, 6137188, 7567999, 7834997, 8962082, 11750882]; MPST [PMID 1730577, 12654921, 20195903, 20490924]; MYO5B [PMID 3597357, 4062874, 8824301, 10502673]; NAGS [PMID 7126172, 8898873, 12459178, 12594532, 20195903, 20490924]; OLAH [PMID 4452359, 6137188, 7567999, 7834997, 8962082, 9159116 and 1 more]; PANK1 [PMID 1121274, 1679347, 1730577, 1912723, 3194209, 6378901 and 4 more]; PANK2 [PMID 1121274, 1679347, 1730577, 1912723, 3194209, 6378901 and 4 more]; PANK3 [PMID 1121274, 1679347, 1730577, 1912723, 3194209, 6378901 and 4 more].
ECHS1 catalyses a step that follows the step catalysed by PANK4 [PMID 1121274, 1679347, 1730577, 1912723, 3194209, 6378901 and 4 more]; PECR [PMID 4452359, 6137188, 7567999, 7834997, 8962082, 11750882]; SCD [PMID 8076640, 9620315, 20195903, 20490924]; SCD5 [PMID 8076640, 9620315, 20195903, 20490924]; SCP2 [PMID 10706581, 20195903, 20490924]; SDHA [PMID 1730577, 1912723, 6945861, 7318031, 20195903, 20490924]; SDHB [PMID 1730577, 1912723, 6945861, 7318031, 20195903, 20490924]; SDHC [PMID 1730577, 1912723, 6945861, 7318031, 20195903, 20490924]; SDHD [PMID 1730577, 1912723, 6945861, 7318031, 20195903, 20490924]; SDS [PMID 34392, 6151837, 7696329, 11322891, 12545200, 16951743 and 2 more]; SLC25A16 [PMID 14598172, 20195903, 20490924]; SPR [PMID 1735445, 1988962, 2355017, 6361812, 7892212, 20195903 and 1 more]; SUCLA2 [PMID 9765291, 13783048, 20195903, 20490924]; SUCLG1 [PMID 9765291, 13783048, 20195903, 20490924]; SUCLG2 [PMID 9765291, 13783048, 20195903, 20490924]; TUBA8 [PMID 4452359, 6137188, 7567999, 7649996, 7775433, 7834997 and 23 more].
ECHS1 catalyses a step that precedes the step catalysed by ACAA1 [PMID 3597357, 4062874, 10502673]; ACAA2 [PMID 3597357, 4062874, 7649996, 7775433, 7923814, 8188708 and 13 more]; ACACB [PMID 10677481, 20195903, 20490924]; ACAD10 [PMID 2565344, 3035565, 7698750, 8276399, 12359132, 12359260 and 3 more]; ACAD11 [PMID 2565344, 3035565, 7698750, 8276399, 12359132, 12359260 and 3 more]; ACAD8 [PMID 2565344, 3035565, 7698750, 8276399, 12359132, 12359260 and 3 more]; ACAD9 [PMID 2565344, 3035565, 7698750, 8276399, 12359132, 12359260 and 3 more]; ACADL [PMID 1047780, 7775433, 7923814, 8973539, 9469587, 9568246 and 5 more]; ACADM [PMID 1047780, 2565344, 3035565, 7698750, 7923814, 8188708 and 15 more]; ACADS [PMID 2565344, 3035565, 7698750, 8188708, 8276399, 11580916 and 5 more]; ACADSB [PMID 1047780, 2565344, 3035565, 7698750, 7923814, 8276399 and 12 more]; ACADVL [PMID 8188708, 11580916, 20195903, 20490924]; ACAT1 [PMID 676035, 8188708, 11580916, 20195903, 20490924]; ACOT2 [PMID 8188708, 9153233, 10092594, 10578051, 10817395, 10944470 and 6 more]; ACOT7 [PMID 8188708, 9153233, 10092594, 10578051, 10817395, 10944470 and 6 more]; ACOX1 [PMID 1047780, 7775433, 7923814, 8973539, 9568246, 9920399 and 3 more]; ACSL1 [PMID 8188708, 9784915, 10479480, 10675551, 11580916, 11707336]; ACSL3 [PMID 8188708, 9784915, 10479480, 10675551, 11580916, 11707336]; ACSL4 [PMID 8188708, 9784915, 10479480, 10675551, 11580916, 11707336]; ACSL5 [PMID 8188708, 9784915, 10479480, 10675551, 11580916, 11707336]; ACSM1 [PMID 3297476, 8188708, 11470804, 11580916]; ACSS1 [PMID 4326157, 8188708, 11150295, 11580916]; ADH1A [PMID 8188708, 11580916, 20195903, 20490924]; ADH1B [PMID 8188708, 11580916, 20195903, 20490924]; ADH1C [PMID 8188708, 11580916, 20195903, 20490924].
ECHS1 catalyses a step that precedes the step catalysed by ADH4 [PMID 8188708, 11580916, 20195903, 20490924]; ADH5 [PMID 8188708, 11580916, 20195903, 20490924]; ADH6 [PMID 8188708, 11580916, 20195903, 20490924]; ADH7 [PMID 8188708, 11580916, 20195903, 20490924]; AGPAT4 [PMID 6361812, 8132483, 14598172, 20195903, 20490924]; ALDH1B1 [PMID 12654921, 20195903, 20490924]; ALDH2 [PMID 12654921, 20195903, 20490924]; ALDH3A2 [PMID 12654921, 20195903, 20490924]; ALDH6A1 [PMID 1527093, 6418146, 8188708, 10947204, 11580916]; ALDH7A1 [PMID 12654921, 20195903, 20490924]; ALDH9A1 [PMID 12654921, 20195903, 20490924]; AOX1 [PMID 4452359, 6137188, 7567999, 7834997, 8962082, 11750882]; BCKDHA [PMID 1429740, 2914958, 8188708, 11580916]; BCKDHB [PMID 1429740, 2699399, 2914958, 8188708, 9665099, 11580916]; CMAS [PMID 4452359, 6137188, 7567999, 7834997, 8962082, 11750882]; COASY [PMID 12654921, 20195903, 20490924]; CPT2 [PMID 1528846, 1988962, 8188708, 11274214, 11580916, 20195903 and 1 more]; CRAT [PMID 3759988, 8188708, 11257506, 11580916, 20195903, 20490924]; CS [PMID 9933076, 16006620, 20195903, 20490924]; DBI [PMID 1730577, 1912723, 7318031, 8001684, 9073515, 11859412 and 4 more]; DBT [PMID 1429740, 2914958, 8188708, 11580916]; DECR1 [PMID 11356170]; DHCR24 [PMID 7946524, 17984220, 19520779, 19520780]; DLD [PMID 1429740, 1542694, 2914958, 8188708, 11580916, 12372595 and 1 more]; DLST [PMID 1542694, 8188708, 11580916].
ECHS1 catalyses a step that precedes the step catalysed by ECI1 [PMID 7775433, 7923814, 9568246, 9920399, 10407780, 20195903 and 1 more]; ECI2 [PMID 7775433, 7923814, 9568246, 9920399, 10407780]; EGFR [PMID 6361812, 8132483, 14598172, 20195903, 20490924]; ELOVL2 [PMID 6361812, 8132483, 14598172, 20195903, 20490924]; ELOVL5 [PMID 6361812, 8132483, 14598172, 20195903, 20490924]; ELOVL6 [PMID 6361812, 8132483, 14598172, 20195903, 20490924]; ENPP1 [PMID 1121274, 1679347, 3194209, 6378901, 8188708, 8241273 and 3 more]; ENTPD1 [PMID 3081514, 7558027, 7592562, 8188708, 9073515, 11580916]; ENTPD3 [PMID 3081514, 7558027, 7592562, 8188708, 9073515, 11580916]; ENTPD8 [PMID 3081514, 7558027, 7592562, 8188708, 9073515, 11580916]; ESCO1 [PMID 6361812, 8132483, 14598172, 20195903, 20490924]; ESCO2 [PMID 6361812, 8132483, 14598172, 20195903, 20490924]; FASN [PMID 4452359, 6137188, 7567999, 7834997, 8962082, 11750882 and 2 more]; GCAT [PMID 8188708, 10712613, 11580916, 20195903, 20490924]; GGT1 [PMID 7567999]; GGT5 [PMID 7567999]; GLYAT [PMID 657530, 3707752, 8188708, 10079066, 10903396, 11406611 and 1 more]; GLYCTK [PMID 220505, 4452359, 5671058, 6137188, 7567999, 7834997 and 2 more]; GMPS [PMID 4073493, 8188708, 11580916]; HADH [PMID 1121275, 2817332, 4452359, 6137188, 7558027, 7567999 and 27 more]; HADHB [PMID 3597357, 4062874, 7558027, 7649996, 7775433, 7846063 and 20 more]; HIBADH [PMID 7527207, 8188708, 11580916]; HMGCS2 [PMID 7893153, 20195903, 20490924]; HSD17B10 [PMID 1121275, 4452359, 6137188, 7558027, 7567999, 7649996 and 26 more]; HSD17B4 [PMID 4452359, 6137188, 7567999, 7649996, 7775433, 7834997 and 18 more].
ECHS1 catalyses a step that precedes the step catalysed by HYAL3 [PMID 6361812, 8132483, 14598172, 20195903, 20490924]; LPGAT1 [PMID 6361812, 8132483, 14598172, 20195903, 20490924]; MBOAT2 [PMID 6361812, 8132483, 14598172, 20195903, 20490924]; MBOAT7 [PMID 6361812, 8132483, 14598172, 20195903, 20490924]; MCAT [PMID 8188708, 11580916, 12882974]; MCCC1 [PMID 7059658, 8188708, 9073515, 11580916]; MCCC2 [PMID 7059658, 8188708, 9073515, 11580916]; MECR [PMID 4452359, 6137188, 7567999, 7834997, 8962082, 11750882]; MYO5B [PMID 3597357, 4062874, 10502673]; NAGS [PMID 7126172, 8188708, 8898873, 11580916, 12459178, 12594532 and 2 more]; OGDH [PMID 1542694, 8188708, 11580916]; OLAH [PMID 4452359, 6137188, 7567999, 7834997, 8962082, 9159116 and 1 more]; OXSM [PMID 6361812, 8132483, 14598172, 20195903, 20490924]; PANK1 [PMID 1121274, 1679347, 3194209, 6378901, 8188708, 8241273 and 3 more]; PANK2 [PMID 1121274, 1679347, 3194209, 6378901, 8188708, 8241273 and 3 more]; PANK3 [PMID 1121274, 1679347, 3194209, 6378901, 8188708, 8241273 and 3 more]; PANK4 [PMID 1121274, 1679347, 3194209, 6378901, 8188708, 8241273 and 3 more]; PCCA [PMID 3460076, 8188292]; PCCB [PMID 3460076, 8188292]; PDHA1 [PMID 8188708, 11580916, 12372595, 16436377]; PDHA2 [PMID 8188708, 11580916, 12372595, 16436377]; PDHB [PMID 8188708, 11580916, 12372595, 16436377]; PDHX [PMID 1542694, 8188708, 11580916, 12372595, 16436377]; PECR [PMID 4452359, 6137188, 7567999, 7834997, 8962082, 11750882]; PNPLA3 [PMID 6361812, 8132483, 14598172, 20195903, 20490924].
ECHS1 catalyses a step that precedes the step catalysed by PTS [PMID 10727395]; SC5D [PMID 7946524, 10344195]; SCD [PMID 8076640, 8188708, 9620315, 11580916]; SCD5 [PMID 8076640, 8188708, 9620315, 11580916]; SCP2 [PMID 8188708, 10706581, 11580916]; SDS [PMID 34392, 6151837, 7696329, 11322891, 12545200, 16951743 and 2 more]; SLC25A16 [PMID 8188708, 11580916, 14598172]; SLC33A1 [PMID 6361812, 8132483, 14598172, 20195903, 20490924]; SPR [PMID 1735445, 1988962, 2355017, 6361812, 7892212, 8188708 and 1 more]; SUCLA2 [PMID 8188708, 9765291, 11580916, 13783048]; SUCLG1 [PMID 8188708, 9765291, 11580916, 13783048]; SUCLG2 [PMID 8188708, 9765291, 11580916, 13783048]; TAFAZZIN [PMID 6361812, 8132483, 14598172, 20195903, 20490924]; TUBA8 [PMID 4452359, 6137188, 7567999, 7649996, 7775433, 7834997 and 18 more].
ECHS1 controls consumption of (2-trans,6-cis)-dodeca-2,6-dienoyl-CoA [PMID 7923814, 9568246, 9920399, 10407780, 20195903, 20490924]; (2S,3S)-3-hydroxy-2-methylbutanoyl-CoA(4-) [PMID 9073515]; (3S)-3-Hydroxy-cis,cis-palmito-7,10-dienoyl-CoA [PMID 7775433, 7923814, 9568246, 9920399, 10407780]; (R)-3-Hydroxydodecanoyl-[acp] [PMID 4452359, 6137188, 7567999, 7834997, 8962082, 11750882]; (R)-3-hydroxybutanoyl-CoA(4-) [PMID 7558027, 9073515]; (S)-3-hydroxyisobutyryl-CoA [PMID 9073515]; 2,5-diamino-6-ribosylamino-4(3H)pyrimidinone 5'-triphosphate [PMID 10727395]; 2-methylcrotonoyl-CoA(4-) [PMID 9073515]; 3-Oxodecanoyl-[acp] [PMID 4452359, 6137188, 7567999, 7834997, 8962082, 11750882]; 3-Oxododecanoyl-[acp] [PMID 4452359, 6137188, 7567999, 7834997, 8962082, 11750882]; 3-Oxotetradecanoyl-[acp] [PMID 4452359, 6137188, 7567999, 7834997, 8962082, 11750882]; 3-hydroxy-2-methylpropanoyl-CoA(4-) [PMID 8188708, 11580916]; 3alpha,7alpha,12alpha-trihydroxy-5beta-cholest-24-en-26-oyl-CoA [PMID 10709654]; 4(R),8-dimethyl-trans-2-nonenoyl-CoA [PMID 9469587, 9819701, 10407780]; 5alpha-cholest-7-en-3beta-ol [PMID 7946524]; 5alpha-cholesta-7,24-dien-3beta-ol [PMID 7946524]; 7,8-dihydroneopterin 3'-triphosphate(4-) [PMID 10727395]; Dodecanoyl-ACP (n-C12:0ACP) [PMID 4452359, 6137188, 7567999, 7834997, 8962082, 11750882]; FAD [PMID 1730577, 1912723, 7318031, 20195903, 20490924]; acryloyl-CoA(4-) [PMID 8824301]; butyryl-CoA(4-) [PMID 20195903, 20490924]; carboxyacetyl-[acyl-carrier protein] [PMID 4452359, 6137188, 7567999, 7834997, 8962082, 11750882]; coenzyme A(4-) [PMID 20195903, 20490924]; crotonoyl-CoA(4-) [PMID 7558027, 9073515, 13295248]; decanoyl-CoA(4-) [PMID 1730577, 1912723, 7318031, 20195903, 20490924].
ECHS1 controls consumption of formamidopyrimidine nucleoside triphosphate [PMID 10727395]; formate [PMID 10727395]; holo-[acyl-carrier protein] [PMID 4452359, 6137188, 7567999, 7834997, 8962082, 11750882]; lauroyl-CoA(4-) [PMID 1730577, 20195903, 20490924]; methacrylyl-CoA [PMID 9073515, 26251176]; nonanoyl-CoA; octanoyl-CoA(4-) [PMID 20195903, 20490924]; octanoyl-[acyl-carrier protein] [PMID 4452359, 6137188, 7567999, 7834997, 8962082, 11750882]; pentanoyl-CoA; trans-Dodec-2-enoyl-[acp] [PMID 7567999]; trans-dec-2-enoyl-CoA(4-) [PMID 20195903, 20490924]; trans-hex-2-enoyl-CoA [PMID 20195903, 20490924].
ECHS1 controls production of (2-trans,6-cis)-dodeca-2,6-dienoyl-CoA [PMID 7923814, 9568246, 9920399, 10407780]; (2S,3S)-3-hydroxy-2-methylbutanoyl-CoA(4-) [PMID 9073515]; (3S)-3-Hydroxy-cis,cis-palmito-7,10-dienoyl-CoA [PMID 7775433, 7923814, 9568246, 9920399, 10407780]; (R)-3-Hydroxydodecanoyl-[acp] [PMID 4452359, 6137188, 7567999, 7834997, 8962082, 11750882]; (R)-3-hydroxybutanoyl-CoA(4-) [PMID 7558027, 9073515]; (S)-3-hydroxydecanoyl-CoA [PMID 1730577, 1912723, 7318031, 13295248]; (S)-3-hydroxyisobutyryl-CoA [PMID 9073515, 26251176]; (S)-3-hydroxylauroyl-CoA [PMID 1730577, 13295248]; 2,5-diamino-6-ribosylamino-4(3H)pyrimidinone 5'-triphosphate [PMID 10727395]; 2-methylcrotonoyl-CoA(4-) [PMID 9073515]; 3-Oxodecanoyl-[acp] [PMID 4452359, 6137188, 7567999, 7834997, 8962082, 11750882]; 3-Oxododecanoyl-[acp] [PMID 4452359, 6137188, 7567999, 7834997, 8962082, 11750882]; 3-Oxotetradecanoyl-[acp] [PMID 4452359, 6137188, 7567999, 7834997, 8962082, 11750882]; 3-hydroxyisobutyrate [PMID 8188708, 11580916]; 3-hydroxypropanoyl-CoA(4-) [PMID 8824301]; 3alpha,7alpha,12alpha-trihydroxy-5beta-cholest-24-en-26-oyl-CoA [PMID 10709654]; 4(R),8-dimethyl-trans-2-nonenoyl-CoA [PMID 9469587, 9819701, 10407780]; 5alpha-cholest-7-en-3beta-ol [PMID 7946524]; 5alpha-cholesta-7,24-dien-3beta-ol [PMID 7946524]; 7,8-dihydroneopterin 3'-triphosphate(4-) [PMID 10727395]; Dodecanoyl-ACP (n-C12:0ACP) [PMID 4452359, 6137188, 7567999, 7834997, 8962082, 11750882]; acetyl-CoA(4-) [PMID 20195903, 20490924]; butyryl-CoA(4-) [PMID 20195903, 20490924]; carboxyacetyl-[acyl-carrier protein] [PMID 4452359, 6137188, 7567999, 7834997, 8962082, 11750882]; coenzyme A(4-) [PMID 8188708, 11580916].
ECHS1 controls production of crotonoyl-CoA(4-) [PMID 7558027, 9073515]; decanoyl-CoA(4-) [PMID 20195903, 20490924]; formamidopyrimidine nucleoside triphosphate [PMID 10727395]; formate [PMID 10727395]; holo-[acyl-carrier protein] [PMID 4452359, 6137188, 7567999, 7834997, 8962082, 11750882]; methacrylyl-CoA [PMID 9073515, 25125611]; nonanoyl-CoA; octanoyl-CoA(4-) [PMID 20195903, 20490924]; octanoyl-[acyl-carrier protein] [PMID 4452359, 6137188, 7567999, 7834997, 8962082, 11750882]; pentanoyl-CoA; propionyl-CoA(4-); trans-Dodec-2-enoyl-[acp] [PMID 7567999].
ECHS1 is in a complex with ACAA2; ACADM; ACADS; HADH.